Trichlormethiazide
Mus musculus, Comparative Toxicogenomics Database, MeSH D014237

Trichlormethiazide results in decreased activity of protein:
- Slc12a7 (PMID 10913127)
